MNXR203107: reaction in the MetaNetX namespace

Reaction: NADH (MNXM10) + (E)-3-diazocoumarate (MNXM1410612) = (E)-4-coumarate (MNXM1370019) + N2 (MNXM51036) + NAD(+) (MNXM8)
Mass and charge balanced.
Compounds:
- NADH (MNXM10; chebi:57945), C21H27N7O14P2, charge -2, SMILES NC(=O)C1=CN([C@@H]2O[C@H](COP(=O)([O-])OP(=O)([O-])OC[C@H]3O[C@@H](N4C=NC5=C4N=CN=C5N)[C@H](O)[C@@H]3O)[C@@H](O)[C@H]2O)C=CC1
- (E)-3-diazocoumarate (MNXM1410612; chebi:229673), C9H6N2O3, charge 0, SMILES N=[N+]=C1C=C(/C=C/C(=O)[O-])C=CC1=O
- (E)-4-coumarate (MNXM1370019; chebi:12876), C9H7O3, charge -1, SMILES O=C([O-])/C=C/C1=CC=C(O)C=C1
- N2 (MNXM51036; chebi:17997), N2, charge 0, SMILES N#N
- NAD(+) (MNXM8; chebi:57540), C21H26N7O14P2, charge -1, SMILES NC(=O)C1=CC=C[N+]([C@@H]2O[C@H](COP(=O)([O-])OP(=O)([O-])OC[C@H]3O[C@@H](N4C=NC5=C4N=CN=C5N)[C@H](O)[C@@H]3O)[C@@H](O)[C@H]2O)=C1

The same reaction in each source database:
- Rhea 79971: (E)-3-diazocoumarate + NADH = N2 + (E)-4-coumarate + NAD(+)
